Curated chemical-gene interactions, Comparative Toxicogenomics Database
Organism: organism not stated

Interactions in context:
- CYCS protein binds to the compound (PMID 20070074)
- MBLG protein binds to the compound (PMID 20070074)

Compound: 2,4-decadienal (MeSH C057349)
